Pathway: protein ubiquitination
Organism: Drosophila melanogaster (Fruit fly) (part 1 of 2)

Class: Protein modification

Member: E3 ubiquitin-protein ligase Bre1, gene Bre1, UniProt Q9VRP9, EC 2.3.2.27
  S-ubiquitinyl-[E2 ubiquitin-conjugating enzyme]-L-cysteine + [acceptor protein]-L-lysine = [E2 ubiquitin-conjugating enzyme]-L-cysteine + N(6)-ubiquitinyl-[acceptor protein]-L-lysine.
  Location: Nucleus
  Function: E3 ubiquitin-protein ligase that mediates monoubiquitination of 'Lys-117' of histone H2B. H2B 'Lys-117' ubiquitination gives a specific tag for epigenetic transcriptional activation and is also prerequisite for histone H3 'Lys-4' and 'Lys-79' methylation. It thereby plays a central role in histone code and gene regulation. Required for the expression of Notch target genes in development by affecting the levels of Su(H) in imaginal disk cells and stimulating the Su(H)-mediated transcription of Notch-specific genes.
Member: Ubiquitin-conjugating enzyme E2Q-like protein CG4502, gene CG4502, UniProt Q9VM35, EC 2.3.2.23
  S-ubiquitinyl-[E1 ubiquitin-activating enzyme]-L-cysteine + [E2 ubiquitin-conjugating enzyme]-L-cysteine = [E1 ubiquitin-activating enzyme]-L-cysteine + S-ubiquitinyl-[E2 ubiquitin-conjugating enzyme]-L-cysteine.
  Function: Catalyzes the covalent attachment of ubiquitin to other proteins.
  Evidence for the pathway: by sequence model
Member: Protein fem-1 homolog CG6966, gene CG6966, UniProt Q9VFD5
  Function: Substrate-recognition component of a Cul2-RING (CRL2) E3 ubiquitin-protein ligase complex of the DesCEND (destruction via C-end degrons) pathway, which recognizes a C-degron located at the extreme C terminus of target proteins, leading to their ubiquitination and degradation. The C-degron recognized by the DesCEND pathway is usually a motif of less than ten residues and can be present in full-length proteins, truncated proteins or proteolytically cleaved forms.
  Evidence for the pathway: by similarity
Member: E3 ubiquitin-protein ligase RNF181 homolog, gene CG7694, UniProt Q9VE61, EC 2.3.2.27
  S-ubiquitinyl-[E2 ubiquitin-conjugating enzyme]-L-cysteine + [acceptor protein]-L-lysine = [E2 ubiquitin-conjugating enzyme]-L-cysteine + N(6)-ubiquitinyl-[acceptor protein]-L-lysine.
Member: Ubiquitin-conjugating enzyme E2 S, gene CG8188, UniProt Q9VX25, EC 2.3.2.23
  S-ubiquitinyl-[E1 ubiquitin-activating enzyme]-L-cysteine + [E2 ubiquitin-conjugating enzyme]-L-cysteine = [E1 ubiquitin-activating enzyme]-L-cysteine + S-ubiquitinyl-[E2 ubiquitin-conjugating enzyme]-L-cysteine. PMID:19822757
  Function: Catalyzes the covalent attachment of ubiquitin to other proteins. Acts as an essential factor of the anaphase promoting complex/cyclosome (APC/C), a cell cycle-regulated ubiquitin ligase that controls progression through mitosis. Acts by specifically elongating polyubiquitin chains initiated by the E2 enzyme vih/UbcH10 on APC/C substrates, enhancing the degradation of APC/C substrates by the proteasome and promoting mitotic exit.
  Evidence for the pathway: experimental (PMID:19822757)
Member: Cullin homolog 1, gene Cul1, UniProt Q24311
  Location: Cytoplasm
  Function: Core component of multiple SCF (SKP1-CUL1-F-box protein) E3 ubiquitin-protein ligase complexes which mediate the ubiquitination of proteins involved in cell cycle progression, signal transduction and transcription. In the SCF complex, serves as a rigid scaffold that organizes the SKP1-F-box protein and RBX1 subunits. May contribute to catalysis through positioning of the substrate and the ubiquitin-conjugating enzyme. During early metamorphosis, part of the SCF-slmb complex that negatively regulates the InR/PI3K/TOR pathway to activate the pruning of unnecessary larval ddaC dendrites and mushroom body axons (PubMed:24068890). The SCF-slmb complex also regulates asymmetrical division of neuroblasts and inhibits ectopic neuroblast formation partly through SAK and Akt1 (PubMed:24413555). Also part of an SCF complex required for caspase activation during sperm differentiation (PubMed:20392747). Necessary for auditory transduction: plays a role in Johnston's organ organization by acting in the regulation of zip and ck function in scolopidial apical attachment (PubMed:27331610). May function by acting in a Ubr3-mediated pathway that negatively regulates the ubiquitination of zip, consequently affecting its interaction with ck (PubMed:27331610).
Member: DDB1- and CUL4-associated factor 12 homolog, gene DCAF12, UniProt Q9VGE3
  Location: Cytoplasm. Nucleus. Presynapse
  Function: Substrate-recognition component of a DCX (DDB1-CUL4-X-box) E3 ubiquitin-protein ligase complex, which mediates ubiquitination of target proteins, leading to their degradation (PubMed:30670470, PubMed:31857346). Required for synaptic function and plasticity at larval neuromuscular junctions (NMJs) by promoting neurotransmitter release (PubMed:30670470). The DCX(DCAF12) complex catalyzes ubiquitination and degradation of yorkie (yki), thereby regulating the Hippo/SWH (Sav/Wts/Hpo) signaling pathway (PubMed:31857346). Acts as a regulator of tissue growth during development: required for the apoptotic elimination of supernumerary cells during metamorphosis (PubMed:26972874).
  Evidence for the pathway: experimental (PMID:30670470, PMID:31857346)
Member: Zinc finger SWIM domain-containing protein 8 homolog, gene Dora, UniProt Q9VWN9
  Function: Substrate recognition component of a SCF-like E3 ubiquitin-protein ligase complex that promotes target-directed microRNA degradation (TDMD), a process that mediates degradation of microRNAs (miRNAs) (PubMed:33184237). The SCF-like E3 ubiquitin-protein ligase complex acts by catalyzing ubiquitination and subsequent degradation of AGO1, thereby exposing miRNAs for degradation (By similarity).
  Evidence for the pathway: by similarity
Member: Elongin-B, gene EloB, UniProt O44226
  Location: Nucleus
  Function: Component of the Elongin complex, also known as SIII, a general transcription elongation factor that increases the RNA polymerase II transcription elongation past template-encoded arresting sites; subunit A is transcriptionally active and its transcription activity is strongly enhanced by binding to the dimeric complex of the SIII regulatory subunits B and C (Elongin BC complex) (Probable). Involved in wing cell fate determination (PubMed:24204884). The Elongin complex is essential for development (PubMed:24204884).
  Evidence for the pathway: curator inference
Member: Elongin-C, gene EloC, UniProt Q7JWD6
  Location: Nucleus. Chromosome
  Function: Component of the Elongin complex, also known as SIII, a general transcription elongation factor that increases the RNA polymerase II transcription elongation past template-encoded arresting sites; subunit A is transcriptionally active and its transcription activity is strongly enhanced by binding to the dimeric complex of the SIII regulatory subunits B and C (Elongin BC complex) (Probable). Involved in wing cell fate determination (PubMed:24204884). Essential for cell growth and proliferation during wing development (PubMed:24204884). The Elongin complex is essential for development (PubMed:24204884).
  Evidence for the pathway: curator inference
Member: E3 ubiquitin-protein ligase Fancl, gene Fancl, UniProt Q8T913, EC 2.3.2.27
  S-ubiquitinyl-[E2 ubiquitin-conjugating enzyme]-L-cysteine + [acceptor protein]-L-lysine = [E2 ubiquitin-conjugating enzyme]-L-cysteine + N(6)-ubiquitinyl-[acceptor protein]-L-lysine. PMID:16860002
  Location: Nucleus
  Function: Ubiquitin ligase protein that mediates monoubiquitination of Fancd2 (PubMed:16860002). Ubiquitination of Fancd2 is stimulated by ionising radiation (PubMed:16860002). Together with Fancd2, and probably FANCI, involved in DNA repair of damage caused by agents that induce interstrand cross-links but not agents that cause double strand breaks (PubMed:16860002, PubMed:20154706, PubMed:25205745).
  Evidence for the pathway: experimental (PMID:16860002)
Member: Protein fem-1 homolog B, gene Fem-1, UniProt A1ZBY1
  Function: Substrate-recognition component of a Cul2-RING (CRL2) E3 ubiquitin-protein ligase complex of the DesCEND (destruction via C-end degrons) pathway, which recognizes a C-degron located at the extreme C terminus of target proteins, leading to their ubiquitination and degradation. The C-degron recognized by the DesCEND pathway is usually a motif of less than ten residues and can be present in full-length proteins, truncated proteins or proteolytically cleaved forms.
  Evidence for the pathway: by similarity
Member: F-box/SPRY domain-containing protein 1, gene Fsn, UniProt Q9V6L9
  Location: Cytoplasm. Nucleus. Synapse. Cell projection, axon. Perikaryon
  Function: Required in the presynaptic motoneuron to down-regulate the levels of wnd and restrain synaptic terminal growth at the neuromuscular junction (NMJ). Negatively regulates the localization of vas to the posterior pole of the oocyte. Involved in primordial germ cell formation.
Member: Probable E3 ubiquitin-protein ligase HERC2, gene HERC2, UniProt Q9VR91, EC 2.3.2.26
  S-ubiquitinyl-[E2 ubiquitin-conjugating enzyme]-L-cysteine + [acceptor protein]-L-lysine = [E2 ubiquitin-conjugating enzyme]-L-cysteine + N(6)-ubiquitinyl-[acceptor protein]-L-lysine.
  Location: Cytoplasm, cytoskeleton, microtubule organizing center, centrosome, centriole
Member: E3 ubiquitin-protein ligase Hakai, gene Hakai, UniProt M9PBE2, EC 2.3.2.27
  S-ubiquitinyl-[E2 ubiquitin-conjugating enzyme]-L-cysteine + [acceptor protein]-L-lysine = [E2 ubiquitin-conjugating enzyme]-L-cysteine + N(6)-ubiquitinyl-[acceptor protein]-L-lysine.
  Location: Nucleus. Cell membrane. Cytoplasmic vesicle. Cytoplasm, perinuclear region
  Function: E3 ubiquitin-protein ligase required during early development (PubMed:19682089). E3 ubiquitin-protein ligases mediate ubiquitination of target proteins (PubMed:19682089). Required for epithelial integrity and midgut morphogenesis (PubMed:19682089). Associated component of the WMM complex, a complex that mediates N6-methyladenosine (m6A) methylation of RNAs, a modification that plays a role in the efficiency of mRNA splicing and RNA processing (PubMed:29535189). Its function in the WMM complex is unknown (PubMed:29535189).
  Evidence for the pathway: experimental (PMID:19682089)
Member: E3 ubiquitin-protein ligase Iruka, gene Iru, UniProt Q9VHI7, EC 2.3.2.27
  S-ubiquitinyl-[E2 ubiquitin-conjugating enzyme]-L-cysteine + [acceptor protein]-L-lysine = [E2 ubiquitin-conjugating enzyme]-L-cysteine + N(6)-ubiquitinyl-[acceptor protein]-L-lysine. PMID:30503771
  Evidence for the pathway: experimental (PMID:30503771)
Member: E3 ubiquitin-protein ligase Kcmf1, gene Kcmf1, UniProt Q95RX5, EC 2.3.2.27
  S-ubiquitinyl-[E2 ubiquitin-conjugating enzyme]-L-cysteine + [acceptor protein]-L-lysine = [E2 ubiquitin-conjugating enzyme]-L-cysteine + N(6)-ubiquitinyl-[acceptor protein]-L-lysine. PMID:27552662
  Function: E3 ubiquitin-protein ligase which accepts ubiquitin from an E2 ubiquitin-conjugating enzyme and then transfers it to targeted substrates, promoting their degradation by the proteasome (By similarity). Involved in the negative regulation of the Ras/MAPK signaling pathway in the wing by acting with the E2 enzyme Unc6 and the putative E3 ligases poe and Ufd4 to mediate the ubiquitination and proteasomal degradation of rl/MAPK (PubMed:27552662).
  Evidence for the pathway: by similarity
Member: E3 ubiquitin-protein ligase listerin, gene Ltn1, UniProt Q9VW09, EC 2.3.2.27
  S-ubiquitinyl-[E2 ubiquitin-conjugating enzyme]-L-cysteine + [acceptor protein]-L-lysine = [E2 ubiquitin-conjugating enzyme]-L-cysteine + N(6)-ubiquitinyl-[acceptor protein]-L-lysine.
  Location: Cytoplasm, cytosol
Member: Leucine-zipper-like transcriptional regulator 1 homolog, gene Lztr1, UniProt Q9V410
  Function: Inhibitor of Ras signaling (PubMed:30442766). Substrate-specific adapter of a BCR (BTB-CUL3-RBX1) E3 ubiquitin-protein ligase complex that mediates ubiquitination of Ras GTPases and Ras-like protein (By similarity). Together with Nf1, plays an important role for normal sleep behavior, mainly during the night (PubMed:32339168). Might affect sleep by modulating GABA signaling in Rdl-expressing neurons (PubMed:32339168). Might play a role in the regulation of brain glycogen metabolism and organismal levels of triglycerides (PubMed:32339168).
  Evidence for the pathway: by similarity
Member: E3 ubiquitin-protein ligase Nedd-4, gene Nedd4, UniProt Q9VVI3, EC 2.3.2.26
  S-ubiquitinyl-[E2 ubiquitin-conjugating enzyme]-L-cysteine + [acceptor protein]-L-lysine = [E2 ubiquitin-conjugating enzyme]-L-cysteine + N(6)-ubiquitinyl-[acceptor protein]-L-lysine.
  Location: Cytoplasm
  Function: Essential E3 ubiquitin-protein ligase which accepts ubiquitin from an E2 ubiquitin-conjugating enzyme in the form of a thioester and then directly transfers the ubiquitin to targeted substrates. Down-regulates Notch signaling pathway by promoting N/Notch ubiquitination, endocytosis and degradation. During development suppresses activation of the Notch signaling pathway in imaginal disk cells (PubMed:17084358).
Member: Peroxisome assembly protein 12, gene Pex12, UniProt Q9VPT5
  Location: Peroxisome membrane; Multi-pass membrane protein
  Function: Component of a retrotranslocation channel required for peroxisome organization by mediating export of the PEX5 receptor from peroxisomes to the cytosol, thereby promoting PEX5 recycling (PubMed:21669930). The retrotranslocation channel is composed of PEX2, PEX10 and PEX12; each subunit contributing transmembrane segments that coassemble into an open channel that specifically allows the passage of PEX5 through the peroxisomal membrane (By similarity). PEX12 also regulates PEX5 recycling by activating the E3 ubiquitin-protein ligase activity of PEX10 (By similarity). When PEX5 recycling is compromised, PEX12 stimulates PEX10-mediated polyubiquitination of PEX5, leading to its subsequent degradation (By similarity).
  Evidence for the pathway: by similarity
Member: RING-box protein 1A, gene Roc1a, UniProt Q9W5E1
  Location: Cytoplasm. Nucleus
  Function: Core component of multiple SCF (SKP1-CUL1-F-box protein) E3 ubiquitin-protein ligase complexes which mediate the ubiquitination of proteins involved in cell cycle progression, signal transduction and transcription. Through the RING-type zinc finger, seems to recruit the E2 ubiquitination enzyme to the complex and brings it into close proximity to the substrate. Required for the specific SCF-dependent proteolysis of CI, but not that of ARM, suggesting that it also participates in the selection of substrates inside the SCF complex (PubMed:12062088). During early metamorphosis, part of the SCF-slmb complex that negatively regulates the InR/PI3K/TOR pathway to activate the pruning of unnecessary larval ddaC dendrites and mushroom body axons (PubMed:24068890). The SCF-slmb complex also regulates asymmetrical division of neuroblasts and inhibits ectopic neuroblast formation partly through SAK and Akt1 (PubMed:24413555). Also part of an SCF complex required for caspase activation during sperm differentiation (Probable).
Member: RING-box protein 1B, gene Roc1b, UniProt Q9NHX0
  Location: Cytoplasm. Nucleus
  Function: Component of the SCF (SKP1-CUL1-F-box protein) E3 ubiquitin ligase complex, which mediates the ubiquitination and subsequent proteasomal degradation of target proteins. Through the RING-type zinc finger, seems to recruit the E2 ubiquitination enzyme to the complex and brings it into close proximity to the substrate (By similarity).
Member: E3 ubiquitin-protein ligase RING1, gene Sce, UniProt Q9VB08, EC 2.3.2.27
  S-ubiquitinyl-[E2 ubiquitin-conjugating enzyme]-L-cysteine + [acceptor protein]-L-lysine = [E2 ubiquitin-conjugating enzyme]-L-cysteine + N(6)-ubiquitinyl-[acceptor protein]-L-lysine.
  Location: Nucleus. Chromosome
  Function: E3 ubiquitin-protein ligase that mediates monoubiquitination of 'Lys-118' of histone H2A, thereby playing a central role in histone code and gene regulation. H2A 'Lys-118' ubiquitination gives a specific tag for epigenetic transcriptional repression. Polycomb group (PcG) protein. PcG proteins act by forming multiprotein complexes, which are required to maintain the transcriptionally repressive state of homeotic genes throughout development. PcG proteins are not required to initiate repression, but to maintain it during later stages of development. PcG complexes act via modification of histones, such as methylation, deacetylation, ubiquitination rendering chromatin heritably changed in its expressibility. May play a role in meiotic sister chromatid cohesion.
Member: E3 ubiquitin-protein ligase Smurf1, gene Smurf, UniProt Q9V853, EC 2.3.2.26
  S-ubiquitinyl-[E2 ubiquitin-conjugating enzyme]-L-cysteine + [acceptor protein]-L-lysine = [E2 ubiquitin-conjugating enzyme]-L-cysteine + N(6)-ubiquitinyl-[acceptor protein]-L-lysine. PMID:12754252, PMID:24302888
  Function: E3 ubiquitin-protein ligase which accepts ubiquitin from an E2 ubiquitin-conjugating enzyme in the form of a thioester and then directly transfers the ubiquitin to targeted substrates (PubMed:11703946, PubMed:12754252, PubMed:24302888). Down-regulates Dpp signaling after gastrulation by promoting MAD ubiquitination and subsequent degradation (PubMed:12754252). Acts as a positive regulator of smoothened signaling pathway by mediating ubiquitination of patched (ptc), leading to ptc endocytosis and lysosomal degradation (PubMed:24302888).
  Evidence for the pathway: experimental (PMID:12754252, PMID:24302888)
Member: E3 ubiquitin-protein ligase Su(dx), gene Su(dx), UniProt Q9Y0H4, EC 2.3.2.26
  S-ubiquitinyl-[E2 ubiquitin-conjugating enzyme]-L-cysteine + [acceptor protein]-L-lysine = [E2 ubiquitin-conjugating enzyme]-L-cysteine + N(6)-ubiquitinyl-[acceptor protein]-L-lysine.
Member: E3 ubiquitin-protein ligase TRIM9, gene Trim9, UniProt M9MRI4, EC 2.3.2.27
  S-ubiquitinyl-[E2 ubiquitin-conjugating enzyme]-L-cysteine + [acceptor protein]-L-lysine = [E2 ubiquitin-conjugating enzyme]-L-cysteine + N(6)-ubiquitinyl-[acceptor protein]-L-lysine.
  Location: Cell projection, axon. Perikaryon
  Function: E3 ubiquitin-protein ligase activity (By similarity). During embryonic and larval development, regulates the pattern of axonal projections of class IV nociceptive sensory neurons (C4da) downstream of netrin receptor fra (PubMed:21338947, PubMed:22084112). Regulates fine-scale topography of C4da axon terminals upon neuronal activity (PubMed:24746793). During eye development, consolidates the attachment of R8 photoreceptor growth cones to the target medulla layer, probably downstream of fra (PubMed:27743477).
  Evidence for the pathway: by similarity
Member: Ubiquitin-conjugating enzyme E2-24 kDa, gene Ubc2, UniProt P52485, EC 2.3.2.23
  S-ubiquitinyl-[E1 ubiquitin-activating enzyme]-L-cysteine + [E2 ubiquitin-conjugating enzyme]-L-cysteine = [E1 ubiquitin-activating enzyme]-L-cysteine + S-ubiquitinyl-[E2 ubiquitin-conjugating enzyme]-L-cysteine.
  Evidence for the pathway: by sequence model
Member: Ubiquitin-conjugating enzyme E2-22 kDa, gene Ubc4, UniProt P52486, EC 2.3.2.23
  S-ubiquitinyl-[E1 ubiquitin-activating enzyme]-L-cysteine + [E2 ubiquitin-conjugating enzyme]-L-cysteine = [E1 ubiquitin-activating enzyme]-L-cysteine + S-ubiquitinyl-[E2 ubiquitin-conjugating enzyme]-L-cysteine.
  Evidence for the pathway: by sequence model
Member: Ubiquitin-conjugating enzyme E2-17 kDa, gene Ubc6, UniProt P25153, EC 2.3.2.23
  S-ubiquitinyl-[E1 ubiquitin-activating enzyme]-L-cysteine + [E2 ubiquitin-conjugating enzyme]-L-cysteine = [E1 ubiquitin-activating enzyme]-L-cysteine + S-ubiquitinyl-[E2 ubiquitin-conjugating enzyme]-L-cysteine.
  Location: Nucleus
  Evidence for the pathway: by sequence model
Member: Ubiquitin-conjugating enzyme E2-18 kDa, gene Ubc84D, UniProt P52487, EC 2.3.2.23
  S-ubiquitinyl-[E1 ubiquitin-activating enzyme]-L-cysteine + [E2 ubiquitin-conjugating enzyme]-L-cysteine = [E1 ubiquitin-activating enzyme]-L-cysteine + S-ubiquitinyl-[E2 ubiquitin-conjugating enzyme]-L-cysteine.
  Evidence for the pathway: by sequence model
Member: E3 ubiquitin-protein ligase UBR1, gene Ubr1, UniProt Q9VX91, EC 2.3.2.27
  S-ubiquitinyl-[E2 ubiquitin-conjugating enzyme]-L-cysteine + [acceptor protein]-L-lysine = [E2 ubiquitin-conjugating enzyme]-L-cysteine + N(6)-ubiquitinyl-[acceptor protein]-L-lysine.
  Function: E3 ubiquitin-protein ligase which is a component of the N-end rule pathway. Recognizes and binds to proteins bearing specific N-terminal residues that are destabilizing according to the N-end rule, leading to their ubiquitination and subsequent degradation.
Member: E3 ubiquitin-protein ligase Ubr3, gene Ubr3, UniProt Q9W3M3, EC 2.3.2.27
  S-ubiquitinyl-[E2 ubiquitin-conjugating enzyme]-L-cysteine + [acceptor protein]-L-lysine = [E2 ubiquitin-conjugating enzyme]-L-cysteine + N(6)-ubiquitinyl-[acceptor protein]-L-lysine. PMID:26383956
  Location: Cytoplasm. Nucleus
  Evidence for the pathway: experimental (PMID:26383956)
Member: E3 ubiquitin-protein ligase Ufd4, gene Ufd4, UniProt Q9VL06, EC 2.3.2.26
  S-ubiquitinyl-[E2 ubiquitin-conjugating enzyme]-L-cysteine + [acceptor protein]-L-lysine = [E2 ubiquitin-conjugating enzyme]-L-cysteine + N(6)-ubiquitinyl-[acceptor protein]-L-lysine.
  Function: E3 ubiquitin-protein ligase which accepts ubiquitin from an E2 ubiquitin-conjugating enzyme in the form of a thioester and then directly transfers the ubiquitin to targeted substrates (By similarity). Involved in the negative regulation of the Ras/MAPK signaling pathway in the wing by acting with the E2 enzyme Unc6 and the putative E3 ligases poe and Kcmf1 to mediate the ubiquitination and proteasomal degradation of rl/MAPK (PubMed:27552662).
  Evidence for the pathway: by similarity
Member: Protein Vhl, gene Vhl, UniProt Q9V3C1
  Function: Involved in development of tracheal vasculature. Probably involved in halting cell migration at the end of vascular tube outgrowth. Possesses E3 ubiquitin ligase activity when in complex with Elongin BC complex, Cul2 and Rox1a/Rbx1, and can target sima/Hif1a for ubiquitination. May play a critical role in promoting microtubule stabilization when tubulins are correctly folded by the prefoldin complex. If tubulin is incorrectly folded, may promote its degradation.
Member: GATOR2 complex protein Wdr24, gene Wdr24, UniProt Q9XZ25, EC 2.3.2.27
  S-ubiquitinyl-[E2 ubiquitin-conjugating enzyme]-L-cysteine + [acceptor protein]-L-lysine = [E2 ubiquitin-conjugating enzyme]-L-cysteine + N(6)-ubiquitinyl-[acceptor protein]-L-lysine.
  Location: Lysosome. Cytoplasmic vesicle, autophagosome
  Function: An essential component of the GATOR subcomplex GATOR2 which functions as an activator of the amino acid-sensing branch of the mTORC1 signaling pathway (PubMed:23723238, PubMed:27166823). The two GATOR subcomplexes, GATOR1 and GATOR2, regulate the mTORC1 pathway in order to mediate metabolic homeostasis, female gametogenesis and the response to amino acid limitation and complete starvation (PubMed:23723238, PubMed:27166823). GATOR2 activates the mTORC1 signaling pathway through the inhibition of the GATOR1 subcomplex, controlling the switch to cell proliferation and growth under nutrient replete conditions and during female oocyte development (PubMed:23723238, PubMed:27166823). GATOR2 probably acts as an E3 ubiquitin-protein ligase toward GATOR1 (By similarity). In the presence of abundant amino acids, the GATOR2 complex mediates ubiquitination of components of the GATOR1 complex, leading to GATOR1 inactivation (By similarity). This GATOR2 component is required for activating mTORC1 and promoting cell growth in both germline and somatic cells (PubMed:23723238, PubMed:27166823). In addition to its role in regulation of the mTORC1 complex, functions independently of mTORC1 to promote the acidification of lysosomes and facilitates autophagic flux (PubMed:27166823).
  Evidence for the pathway: by similarity
